TLR2
Type: protein
Organism: Homo sapiens
Identifier: O60603
Protein name: Toll-like receptor 2

Targets:
- TLR2 down-regulates the activity of NfKb-p65/p50 (complex) (indirect). PMID 19185596
- TLR2 up-regulates the activity of MYD88 by binding. PMID 22664090
- TLR2 up-regulates the activity of TICAM1 by binding. PMID 22664090
- TLR2 up-regulates the activity of TICAM2 by binding. PMID 22664090
- TLR2 up-regulates the activity of TIRAP by binding. PMID 22664090
- TLR2 is a component of TLR2-TLR10 toll-like receptor complex (complex). PMID 34180006